Pathway: chorismate biosynthesis
Organism: Pseudomonas fluorescens (strain ATCC BAA-477 / NRRL B-23932 / Pf-5)

Class: Metabolic intermediate biosynthesis

Sub-pathway: chorismate from D-erythrose 4-phosphate and phosphoenolpyruvate
Step 2 of 7: 3-dehydroquinate synthase, gene aroB (PFL_0451), UniProt Q4KJI8, EC 4.2.3.4
  7-phospho-2-dehydro-3-deoxy-D-arabino-heptonate = 3-dehydroquinate + phosphate [RHEA:21968]
  Cofactors: Co(2+), Zn(2+), NAD(+)
  Location: Cytoplasm
  Evidence for the pathway: by sequence model
Step 5 of 7: Shikimate kinase, gene aroK (PFL_0450), UniProt Q4KJI9, EC 2.7.1.71
  shikimate + ATP = 3-phosphoshikimate + ADP + H(+) [RHEA:13121]
  Cofactors: Mg(2+)
  Location: Cytoplasm
  Evidence for the pathway: by sequence model
Step 7 of 7: Chorismate synthase, gene aroC (PFL_4348), UniProt Q4K8J3, EC 4.2.3.5
  5-O-(1-carboxyvinyl)-3-phosphoshikimate = chorismate + phosphate [RHEA:21020]
  Cofactors: FMNH2
  Function: Catalyzes the anti-1,4-elimination of the C-3 phosphate and the C-6 proR hydrogen from 5-enolpyruvylshikimate-3-phosphate (EPSP) to yield chorismate, which is the branch point compound that serves as the starting substrate for the three terminal pathways of aromatic amino acid biosynthesis. This reaction introduces a second double bond into the aromatic ring system.
  Evidence for the pathway: by sequence model
